# lysophosphatidate acyltransferase
KEGG ortholog K13509
Symbol: AGPAT1_2
EC: 2.3.1.51

[Reactions catalysed]
* Phosphatidate + CoA <=> 1-Acyl-sn-glycerol 3-phosphate + Acyl-CoA (R02241)
* Acyl-[acyl-carrier protein] + 1-Acyl-sn-glycerol 3-phosphate <=> Acyl-carrier protein + Phosphatidate (R09381)

[Pathways]
* Glycerolipid metabolism (map00561)
* Glycerophospholipid metabolism (map00564)
* Metabolic pathways (map01100)
* Biosynthesis of secondary metabolites (map01110)
* Phospholipase D signaling pathway (map04072)
* Fat digestion and absorption (map04975)

[Modules]
* Triacylglycerol biosynthesis (M00089)

[Diseases]
* Congenital generalized lipodystrophy (H00419)

[Functional classification]
* KEGG Orthology (KO) > Brite Hierarchies > Protein families: metabolism > Lipid biosynthesis proteins
* Enzymes > 2. Transferases > 2.3  Acyltransferases > 2.3.1  Transferring groups other than aminoacyl groups > 2.3.1.51  1-acylglycerol-3-phosphate O-acyltransferase
* Lipid biosynthesis proteins > Phospholipid acyltransferase > LPAAT/LPLAT

[Genes in model organisms]
* Homo sapiens (human): AGPAT1, AGPAT2
* Mus musculus (house mouse): Agpat1, Agpat2
* Drosophila melanogaster (fruit fly): Agpat1
* Caenorhabditis elegans (nematode): acl-1, acl-2
* Saccharomyces cerevisiae (budding yeast): SLC1
* Rattus norvegicus (rat): Agpat2, Agpat1
* Danio rerio (zebrafish): agpat2
* Schizosaccharomyces pombe (fission yeast): slc1

[Cross-references]
* COG: COG0204
* GO: 0003841

[References]
* Aguado B and Campbell RD. Characterization of a human lysophosphatidic acid acyltransferase that is encoded by a gene located in the class III region of the human major histocompatibility complex. J Biol Chem 273:4096-105 (1998) PMID:9461603
* Agarwal AK et al. Human 1-acylglycerol-3-phosphate O-acyltransferase isoforms 1 and 2: biochemical characterization and inability to rescue hepatic steatosis in Agpat2(-/-) gene lipodystrophic mice. J Biol Chem 286:37676-91 (2011) doi:10.1074/jbc.M111.250449
